BgrT7 regulon
Bifidobacterium dentium Bd1, RegPrecise 3

Biological process: Galactosides utilization
Regulator family: TetR
Regulator locus tag: BDP_1669
Regulog: BgrT7 - Bifidobacteriaceae
Regulator type: Transcription factor
Size: 4 genes in 3 operons
Method: comparative genomics reconstruction; positions are relative to the first gene's start codon

Regulated operons:
- BDP_1668-lacS. Sites: AAGTTATCAACCAGTAAGTT at -148 (score 5.2); AAGTTACTAGTTAGTAATCA at -133 (score 4.8); TAGTTAGTAATCAATAACAA at -126 (score 5.5). Genes: BDP_1668: Hypothetical protein; lacS (BDP_1667): Galactoside symporter.
- bgrT7. Sites: TGGTTACTACCAGATAACTT at -167 (score 5.2); AAGTTAGCTACCGATAACTT at -145 (score 5.6); TAATTATTAATTGGTAACTT at -52 (score 5.2). Genes: bgrT7 (BDP_1669): Predicted beta-galactoside specific transcriptional regulator, TetR family.
- bgaT2. Sites: AAGTTACCAATTAATAATTA at -199 (score 5.2); AAGTTATCGGTAGCTAACTT at -106 (score 5.6); AAGTTATCTGGTAGTAACCA at -84 (score 5.2). Genes: bgaT2 (BDP_1670): Predicted beta-galactoside permease, MFS family.
